Methylthioribulose-1-phosphate DEhydratase (MDE1, UniProt P47095)

Organism: Saccharomyces cerevisiae S288C
EC: 4.2.1.109

Function
Catalyzes the dehydration of methylthioribulose-1-phosphate (MTRu-1-P) into 2,3-diketo-5-methylthiopentyl-1-phosphate (DK-MTP-1-P).

Reactions catalysed
5-Methylthioribulose 1-phosphate => 5-(Methylthio)-2,3-dioxopentyl phosphate + Water